homobrassinolide
Mus musculus, Comparative Toxicogenomics Database, MeSH C070163

Effects on cell and tissue processes:
- homobrassinolide analog results in decreased cell population proliferation, in 3T3 Cells (PMID 21491949)
